Pathway: 7,8-dihydroneopterin triphosphate biosynthesis
Organism: Bacillus cereus (strain 03BB102)

Class: Cofactor biosynthesis

Sub-pathway: 7,8-dihydroneopterin triphosphate from GTP
Step 1 of 1: GTP cyclohydrolase 1, gene folE (BCA_1570), UniProt C1EN08, EC 3.5.4.16
  GTP + H2O = 7,8-dihydroneopterin 3'-triphosphate + formate + H(+) [RHEA:17473]
  Evidence for the pathway: by sequence model
